Automatic matches of the figure's words to Homo sapiens gene names (unchecked): IL33, TYK2, JAK1, STAT6, MYD88, STAT3, TRAF6
Automatic matches of the figure's words to Mus musculus gene names (unchecked): Tyk2, Jak1, Stat6, Act1, Myd88, Stat3, Traf6, Apk

Caption: Schematic representation of IL-10, 13, 17, and 33 interaction mechanism with their specific receptors. IL-10 can form a homodimer that binds to the tetrameric heterodimer IL-10 receptor and initiates an intracellular signaling pathway involving STAT3 as key translocation nuclear factor. IL-13 binding to type II receptor complex leads to activation of JAK and phosphorylation of members of the STAT family. The IL-17 receptor complex, which consists of IL-17RA and IL-17RC, activates downstream signaling pathways by recruiting an adaptor molecule named Act1. IL-33 triggers MAPK and NF-κB leading to inflammatory response.
Paper: Targeting Certain Interleukins as Novel Treatment Options for Liver Fibrosis. Su Yeon An, et al. Front Pharmacol. 2021;12:645703. PMC8024568, F1
Pathway figure: IL-10, 13, 17, and 33 interaction mechanism with their specific receptors
